Csf3: innate immunity interactions
Curated in InnateDB. Organism: Mus musculus.

- Csf3 interacts with Cebpb (transcriptional regulation; Csf3 dna). electrophoretic mobility supershift assay, macrophage, ascites, PMID 21455770
- Hsf1 interacts with Csf3 (transcriptional regulation; Csf3 dna). electrophoretic mobility supershift assay, macrophage, ascites, PMID 21455770
- Pou2f2 interacts with Csf3 (physical association; Csf3 dna). chromatin immunoprecipitation assay, macrophage, ascites, PMID 21114628
- Rela interacts with Csf3 (physical association; Csf3 dna). chromatin immunoprecipitation assay, macrophage, ascites, PMID 18952897